CCAR1: pathway-derived functional interactions
Reactome functional interaction network. Organism: Homo sapiens.

- CCAR1 is acted on by [catalysis, same complex, shared input] DDX5, DHX9, FUS, GTF2F1, GTF2F2, HNRNPA1, HNRNPA2B1, HNRNPA3, HNRNPC, HNRNPD, HNRNPF, HNRNPH1, HNRNPH2, HNRNPK, HNRNPL, HNRNPM, HNRNPR, HNRNPU, HTATSF1, NCBP1, NCBP2, PCBP1, PCBP2, POLR2A, POLR2B, POLR2C, POLR2D, POLR2E, POLR2F, POLR2G, POLR2H, POLR2I, POLR2J, POLR2K, POLR2L, PRPF40A, PTBP1, RBM10, RBM25, RBM39, RBMX, SNRNP70, SNRPA, SNRPB, SNRPC, SNRPD1, SNRPD2, SNRPD3, SNRPE, SNRPF, SNRPG, SRRM2, SRRT, SRSF1, SRSF10, SRSF11, SRSF12, SRSF2, SRSF3, SRSF4, SRSF5, SRSF6, SRSF7, SRSF8, SRSF9, SUGP1, TRA2B, U2AF1, U2AF1L4, U2AF2, YBX1.
- CCAR1 is acted on by [catalysis, shared input] LUC7L3, RBM7, SF1.
- CCAR1 is functionally linked, without direction, to [same complex, shared input] ALYREF, CDC40, CHERP, DDX23, DDX42, DDX46, DHX15, DNAJC8, EFTUD2, PHF5A, PPP1R8, PRPF6, PRPF8, PUF60, RBM17, RBM5, SF3A1, SF3A2, SF3A3, SF3B1, SF3B2, SF3B3, SF3B4, SF3B5, SF3B6, SMNDC1, SNRNP200, SNRNP40, SNRPA1, SNRPB2, SNRPN, SRRM1, TCERG1, TXNL4A, U2SURP.
- CCAR1 is functionally linked, without direction, to [same complex] AQR, BCAS2, BUD31, CD2BP2, CDC5L, CLP1, CPSF1, CPSF2, CPSF3, CPSF4, CPSF6, CPSF7, CRNKL1, CSTF1, CSTF2, CSTF2T, CSTF3, CTNNBL1, CWC15, CWC22, CWC25, CWC27, DHX16, DHX38, EIF4A3, ELAVL1, ELAVL2, FIP1L1, GPKOW, HNRNPA0, HNRNPUL1, HSPA8, ISY1, NUDT21, PABPN1, PAPOLA, PCF11, PLRG1, PPIE, PPIL1, PQBP1, PRCC, PRPF19, RBM22, RNPS1, SNW1, SYMPK, WBP11, WDR33, XAB2.
- CCAR1 is functionally linked, without direction, to [shared input] DDX39B, IK, LSM2, LSM3, LSM4, LSM5, LSM6, LSM7, LSM8, MTREX, PPIH, PRP4K, PRPF3, PRPF31, PRPF4, RBM42, SART1, SMU1, SNRNP27, SNU13, USP39.